Reaction: Histidine D = L-histidine
Not balanced or not checked.

The same reaction in each source database:
- BiGG: Histidine D = L-Histidine

Names: L-Histidine epimerization

Source identifiers: BiGG HISR
MetaNetX MNXR158223
